Schematic representation of the underlying mechanism of miR-137 in CC
Overexpression of mircoRNA-137 inhibits cervical cancer cell invasion, migration and epithelial–mesenchymal transition by suppressing the TGF-β/smad pathway via binding to GREM1. Hui Miao, et al. Cancer Cell Int. 2019;19:147. PMC6533679, F12

Schematic representation of the underlying mechanism of miR-137 in CC. In CC, the expression of miR-137 decreased significantly and the expression of GREM1 increased significantly. MiR-137 can target and inhibit the expression of GREM1 gene. Inhibition of miR-137 could promote the expression of GREM1, and GREM1 could promote the expression of TGF-β1, Smad2, Smad3, N-cadherin and Vimentin. Overexpression of miR-137 could inhibit the CC cell proliferation, migration and EMT while inducing apoptosis. CC cervical cancer, GREM1 gremlin-1, miR-137 microRNA-137

Text mining of the figure suggests these Homo sapiens genes: GREM1, SMAD2, SMAD3, CDH2, CDH1
